2-deoxy-D-ribose 1-phosphate degradation in Yersinia pseudotuberculosis serotype O:3 (strain YPIII)

Class: Carbohydrate degradation

Sub-pathway: D-glyceraldehyde 3-phosphate and acetaldehyde from 2-deoxy-alpha-D-ribose 1-phosphate
Step 1 of 2: Phosphopentomutase, gene deoB (YPK_3625), UniProt B1JL35, EC 5.4.2.7
  2-deoxy-alpha-D-ribose 1-phosphate = 2-deoxy-D-ribose 5-phosphate [RHEA:27658]
  alpha-D-ribose 1-phosphate = D-ribose 5-phosphate [RHEA:18793]
  Cofactors: Mn(2+)
  Location: Cytoplasm
  Function: Isomerase that catalyzes the conversion of deoxy-ribose 1-phosphate (dRib-1-P) and ribose 1-phosphate (Rib-1-P) to deoxy-ribose 5-phosphate (dRib-5-P) and ribose 5-phosphate (Rib-5-P), respectively.
  Evidence for the pathway: by sequence model
Step 2 of 2: Deoxyribose-phosphate aldolase, gene deoC (YPK_2737), UniProt B1JRK6, EC 4.1.2.4
  2-deoxy-D-ribose 5-phosphate = D-glyceraldehyde 3-phosphate + acetaldehyde [RHEA:12821]
  Location: Cytoplasm
  Evidence for the pathway: by sequence model
